SNR66 (SGD:S000006457)
GO-CAM causal activity model. Organism: Saccharomyces cerevisiae S288C.

Annotated activities:
- SNR66 acts in rRNA methylation [match to sequence model: PMID 10024243]
- SNR66 has rRNA 2'-O-ribose methylation guide activity [mutant phenotype: PMID 10024243]
Other statements:
- SNR66 (located in nucleolus) [curator inference: PMID 10024243]
- SNR66 (part of box C/D methylation guide snoRNP complex) [curator inference: PMID 10024243]